Reaction: a reduced flavin + O2 + 15,16-epoxydolabrene = an oxidized flavin + 3beta-hydroxy-15,16-epoxydolabrene + H2O
Not balanced or not checked.

The same reaction in each source database:
- MetaCyc: 15,16-epoxydolabrene + dioxygen + a reduced [NADPH-hemoprotein reductase] => 3beta-hydroxy-15,16-epoxydolabrene + H2O + an oxidized [NADPH-hemoprotein reductase]

Names: dolabradiene monooxygenase
EC numbers: 1.14.14.159 (dolabradiene monooxygenase)
Source identifiers: MetaCyc RXN-19637
MetaNetX MNXR164393
